Reaction: 3-Oxo-4,17-pregnadiene-20-carboxyl-CoA + H2O <=> 17-Hydroxy-3-oxo-4-pregnene-20-carboxyl-CoA
KEGG reaction R13473

Equation
3-Oxo-4,17-pregnadiene-20-carboxyl-CoA + H2O <=> 17-Hydroxy-3-oxo-4-pregnene-20-carboxyl-CoA

Compounds
- H2O (C00001, H2O)
- 3-Oxo-4,17-pregnadiene-20-carboxyl-CoA (C23018)
- 17-Hydroxy-3-oxo-4-pregnene-20-carboxyl-CoA (C23019, C43H66N7O19P3S)

Pathways
- Steroid degradation (map00984)
- Microbial metabolism in diverse environments (map01120)

Enzymes
- (EC 4.2.1.-)

Orthologs
- 3-oxo-4,17-pregnadiene-20-carboxyl-CoA hydratase alpha subunit (chsH2, K25621)
- 3-oxo-4,17-pregnadiene-20-carboxyl-CoA hydratase beta subunit (chsH1, K25622)

Comment
- 3-oxo-4,17-pregnadiene-20-carboxyl-CoA hydratase

References
- Yang M et al. A distinct MaoC-like enoyl-CoA hydratase architecture mediates cholesterol catabolism in Mycobacterium tuberculosis. ACS Chem Biol 9:2632-45 (2014) PMID:25203216
